Pathway: Inflammatory bowel disease
KEGG reference pathway map05321
Class: Human Diseases > Immune disease

Inflammatory bowel disease (IBD), which includes Crohn disease (CD) and ulcerative colitis (UC), is characterized by chronic inflammation of the gastrointestinal tract due to environmental and genetic factors, infectious microbes, and the dysregulated immune system. Although many environmental factors (for example, geographic locations, smoking, etc.) affect the development of IBD, the most crucial might be the luminal (external) environment of the epithelial cells. There are pathogens that are found in increasing frequency in IBD. The microbial components such as flagellin, peptidoglycan, and lipopolysaccharide are recognized by receptors such as toll-like receptors (TLRs) and nucleotide-binding oligomerization domain (NOD) proteins, and also by antigen-presenting cells (APCs) in genetically susceptible host. The TLR recognition triggers the activation of NF-kappaB, leading to an inflammatory response. APC-expressed gene NOD2 has been associated with Crohn disease. In case of mutations of NOD2, negative regulation of IL-12 production is reduced with the stimulation of muramyl dipeptide (MDP), leading to CD. In addition, the APC mediates the differentiation of naive T cells into effector T cells (Th1, Th17, Th2) and natural killer T (NKT) cells. Th1 and Th17 cells produce high levels of IFN-gamma and IL-17, -22, respectively, both of which promote CD. In contrast, Th2 cells produce IL-4, -5, -10, which together with IL-13 from NKT induce UC.

Interactions and regulation
- Key: -> activation, -| inhibition, => induced expression, =| repressed expression, --- binding, -+- dissociation, ..> indirect effect, -/- lost interaction, ... state change.
- TLR5 -> NFKB1/RELA
- NFKB1/RELA => TNF
- TLR2 -> NFKB1/RELA
- TLR4 -> NFKB1/RELA
- IFNG -> IFNGR1/IFNGR2
- IFNGR1/IFNGR2 -> STAT1
- STAT1 => TBX21
- TBX21 -| IL4; IL5 (expression)
- TBX21 => IL12RB2
- IL12RB2 -> STAT4
- IL12RB2 => IL18R1/IL18RAP (indirect effect)
- STAT4 => IL2
- IL18R1/IL18RAP -> JUN; NFKB1/RELA (indirect effect)
- JUN => IFNG
- NFKB1/RELA => IFNG
- IL18 -> IL18R1/IL18RAP
- NFKB1/RELA => IL12A/IL12B
- IL12A/IL12B -> IL12RB2; IL12RB1
- IL12RB1 -> STAT4
- IL12RB1 => IL18R1/IL18RAP (indirect effect)
- MHC2 -> TRAV/TRBV
- TGFB1/TGFB2/TGFB3 -> SMAD2/SMAD3 (indirect effect)
- IL6 -> STAT3 (indirect effect)
- STAT3 => IL21
- IL21 -> IL21R
- IL21R -> STAT3
- STAT3 -> IL23R (indirect effect)
- IL23R -> STAT3
- STAT3 => NR1F3; NR1F1
- NR1F1 => IL17A/IL17F; IL22
- NR1F3 => IL17A/IL17F; IL22
- FOXP3 -| NR1F3
- IL23A -> IL23R; IL12RB1
- IL12RB1 -> STAT3
- IL4 -> IL4R; IL2RG
- IL2RG -> STAT6
- STAT6 => GATA3; IL10
- GATA3 => IL4 (indirect effect)
- GATA3 => IL5; IL13
- GATA3 -| IFNG (indirect effect)
- IL4R -> STAT6
- CMAF => IL4
- NFATC1 => IL4
- TGFB1/TGFB2/TGFB3 -> FOXP3 (indirect effect)

Orthologs on the map
- nuclear factor NF-kappa-B p105 subunit (NFKB1, K02580): human NFKB1
- tumor necrosis factor superfamily, member 2 (TNF, TNFA, K03156): human TNF
- interleukin 1 alpha (IL1A, K04383): human IL1A
- nuclear factor of activated T-cells, cytoplasmic 1 (NFATC1, NFAT2, K04446): human NFAT5, NFATC1, NFATC2, NFATC3, NFATC4
- transcription factor AP-1 (JUN, K04448): human JUN
- mothers against decapentaplegic homolog 2 (SMAD2, K04500): human SMAD2, SMAD3
- interleukin 1 beta (IL1B, K04519): human IL1B
- interferon gamma (IFNG, K04687): human IFNG
- signal transducer and activator of transcription 3 (STAT3, K04692): human STAT3
- transcription factor p65 (RELA, K04735): human RELA
- interleukin 12 receptor beta-1 (IL12RB1, CD212, K05063): human IL12RB1
- interleukin 12 receptor beta-2 (IL12RB2, K05064): human IL12RB2
- interleukin 23 receptor (IL23R, K05065): human IL23R
- interleukin 2 receptor gamma (IL2RG, CD132, K05070): human IL2RG
- interleukin 4 receptor (IL4R, CD124, K05071): human IL4R
- interleukin 21 receptor (IL21R, CD360, K05075): human IL21R
- interferon gamma receptor 1 (IFNGR1, CD119, K05132): human IFNGR1
- interferon gamma receptor 2 (IFNGR2, K05133): human IFNGR2
- interleukin 18 receptor 1 (IL18R1, IL1RRP, K05173): human IL18R1
- interleukin 18 receptor accessory protein (IL18RAP, ACPL, K05174): human IL18RAP
- interleukin 6 (IL6, K05405): human IL6
- interleukin 12A (IL12A, K05406): human IL12A
- interleukin 12B (IL12B, K05425): human IL12B
- interleukin 23 subunit alpha (IL23A, K05426): human IL23A
- interleukin 5 (IL5, K05428): human IL5
- interleukin 2 (IL2, K05429): human IL2
- interleukin 4 (IL4, K05430): human IL4
- interleukin 21 (IL21, K05434): human IL21
- interleukin 13 (IL13, K05435): human IL13
- interleukin 10 (IL10, CSIF, K05443): human IL10
- interleukin 22 (IL22, IL-TIF, K05445): human IL22
- interleukin 18 (IL18, IL1F4, K05482): human IL18
- interleukin 17A (IL17A, CTLA8, K05489): human IL17A
- interleukin 17F (IL17F, ML1, K05494): human IL17F
- MHC class II antigen (MHC2, K06752): human 100507709, 100507714, 100509457, 101060835, HLA-DMA, HLA-DMB, HLA-DOA, HLA-DOB, HLA-DPA1, HLA-DPB1, HLA-DQA1, HLA-DQA2, HLA-DQB1, HLA-DQB2, HLA-DRA, HLA-DRB1, HLA-DRB3, HLA-DRB4, HLA-DRB5
- RAR-related orphan receptor alpha (NR1F1, RORA, K08532): human RORA
- RAR-related orphan receptor gamma (NR1F3, RORC, K08534): human RORC
- transcription factor Maf (CMAF, MAF, K09035): human MAF
- toll-like receptor 2 (TLR2, CD282, K10159): human TLR2
- toll-like receptor 4 (TLR4, CD284, K10160): human TLR4
- forkhead box P3 (FOXP3, IPEX, K10163): human FOXP3
- nucleotide-binding oligomerization domain-containing protein 2 (NOD2, CARD15, K10165): human NOD2
- T-box protein 21 (TBX21, K10166): human TBX21
- toll-like receptor 5 (TLR5, K10168): human TLR5
- T cell receptor alpha chain V region (TRAV, K10784)
- T-cell receptor beta chain V region (TRBV, K10785)
- signal transducer and activator of transcription 1 (STAT1, K11220): human STAT1
- signal transducer and activator of transcription 4 (STAT4, K11222): human STAT4
- signal transducer and activator of transcription 6 (STAT6, K11225): human STAT6
- transforming growth factor beta-1 (TGFB1, K13375): human TGFB1
- transforming growth factor beta-2 (TGFB2, K13376): human TGFB2
- transforming growth factor beta-3 (TGFB3, K13377): human TGFB3
- GATA-binding protein 3 (GATA3, K17895): human GATA3
- mothers against decapentaplegic homolog 3 (SMAD3, K23605): human SMAD3

Diseases
- Inflammatory bowel disease (IBD) (H01227)

Related pathways
- Cytokine-cytokine receptor interaction (map04060)
- Antigen processing and presentation (map04612)
- Toll-like receptor signaling pathway (map04620)
- NOD-like receptor signaling pathway (map04621)
- JAK-STAT signaling pathway (map04630)
- Th17 cell differentiation (map04659)
- T cell receptor signaling pathway (map04660)

References
- Melmed GY and Targan SR. Future biologic targets for IBD: potentials and pitfalls. Nat Rev Gastroenterol Hepatol 7:110-7 (2010) doi:10.1038/nrgastro.2009.218
- Shih DQ and Targan SR. Immunopathogenesis of inflammatory bowel disease. World J Gastroenterol 14:390-400 (2008) doi:10.3748/wjg.14.390
- Baumgart DC and Carding SR. Inflammatory bowel disease: cause and immunobiology. Lancet 369:1627-40 (2007) doi:10.1016/S0140-6736(07)60750-8
- Strober W et al. Signalling pathways and molecular interactions of NOD1 and NOD2. Nat Rev Immunol 6:9-20 (2006) doi:10.1038/nri1747
- Matricon J et al. Immunopathogenesis of inflammatory bowel disease. Self Nonself 1:299-309 (2010) doi:10.4161/self.1.4.13560
- Agnello D et al. Cytokines and transcription factors that regulate T helper cell differentiation: new players and new insights. J Clin Immunol 23:147-61 (2003) doi:10.1023/A:1023381027062
- Glimcher LH and Murphy KM. Lineage commitment in the immune system: the T helper lymphocyte grows up. Genes Dev 14:1693-711 (2000) doi:10.1101/gad.14.14.1693
- Neurath MF et al. The role of Th1/Th2 polarization in mucosal immunity. Nat Med 8:567-73 (2002) doi:10.1038/nm0602-567
- Afkarian M et al. T-bet is a STAT1-induced regulator of IL-12R expression in naive CD4+ T cells. Nat Immunol 3:549-57 (2002) doi:10.1038/ni794
- Sartor RB. Microbial influences in inflammatory bowel diseases. Gastroenterology 134:577-94 (2008) doi:10.1053/j.gastro.2007.11.059
- Yoshimoto T et al. IL-12 up-regulates IL-18 receptor expression on T cells, Th1 cells, and B cells: synergism with IL-18 for IFN-gamma production. J Immunol 161:3400-7 (1998) PMID:9759857
- Hur SJ et al. Review of natural products actions on cytokines in inflammatory bowel disease. Nutr Res 32:801-16 (2012) doi:10.1016/j.nutres.2012.09.013
- Bettelli E et al. Induction and effector functions of T(H)17 cells. Nature 453:1051-7 (2008) doi:10.1038/nature07036
- Ivanov II et al. Transcriptional regulation of Th17 cell differentiation. Semin Immunol 19:409-17 (2007) doi:10.1016/j.smim.2007.10.011
- Di Cesare A et al. The IL-23/Th17 axis in the immunopathogenesis of psoriasis. J Invest Dermatol 129:1339-50 (2009) doi:10.1038/jid.2009.59
- Jetten AM. Retinoid-related orphan receptors (RORs): critical roles in development, immunity, circadian rhythm, and cellular metabolism. Nucl Recept Signal 7:e003 (2009) doi:10.1621/nrs.07003
- Bene L et al. Cellular and molecular mechanisms in the two major forms of inflammatory bowel disease. Pathol Oncol Res 17:463-72 (2011) doi:10.1007/s12253-011-9397-4
- PubMed ids linked to this entry: 10898785, 12006974, 12042806, 12797537, 16493424, 17499605, 18053739, 18200661, 18242222, 18563156, 19322214, 19381306, 20134493, 21487504, 21681604, 23176791, 9759857
